UMP biosynthesis via salvage pathway in Brucella canis (strain ATCC 23365 / NCTC 10854 / RM-666)

Class: Pyrimidine metabolism

Sub-pathway: UMP from uracil
Step 1 of 1: Uracil phosphoribosyltransferase, gene upp (BCAN_B1089), UniProt A9MCZ3, EC 2.4.2.9
  UMP + diphosphate = 5-phospho-alpha-D-ribose 1-diphosphate + uracil [RHEA:13017]
  Cofactors: Mg(2+)
  Regulation: Allosterically activated by GTP.
  Evidence for the pathway: by sequence model
